GRIN2D (glutamate receptor, ionotropic, N-methyl D-aspartate 2D)
Signalling relations curated in SPIKE. Organism: Homo sapiens.

Member of: GRIN (family)
Interacts with: CRK [PMID 17474147]; DLG4 [PMID 11937501]; AHSA1 [PMID 17474147]